Organism: Homo sapiens

Regulation collected from pathway and interaction resources:
- BCR (Breakpoint cluster region protein) acts on [this gene product] [PhosphoPoint, SPIKE; PMID 15494376]
- AR (Androgen receptor) regulates transcription of [this gene product] [HTRIdb; PMID 20610535]
- FOXP3 (Forkhead box protein P3) regulates transcription of [this gene product] [HTRIdb; PMID 20554955]
- hsa-miR-203a-3p targets the mRNA of [this gene product] [miRTarBase; PMID 22101077]
- Binding partners, no direction known: CGN [HPRD, Wang; PMID 10613913, 11042084, 12023291]; CTNNA1 [HPRD, Wang; PMID 10026224]; EPB41 [HPRD, Lit-BM-17, Wang; PMID 10874042]; OCLN [HINT, HPRD; PMID 10026224, 10575001, 14512431, 23758859]; SCRIB [DOMINO, HINT, HPRD, IntAct, Lit-BM-17, SPIKE; PMID 15975580, 33961781]; SCRIB [DOMINO, HINT, HPRD, IntAct, Lit-BM-17, SPIKE; PMID 15975580, 33961781]; TJP1 [HINT, HPRD, Wang; PMID 10026224, 10575001, 35271311, 10966866, 7542259]; YWHAB [DOMINO, HINT, HPRD, IntAct, SPIKE; PMID 15324660, 17353931]; YWHAG [DOMINO, HINT, HPRD, IntAct, SPIKE; PMID 15324660, 17353931, 33961781, 36931259]; YWHAZ [DOMINO, HINT, HPRD, IntAct, SPIKE; PMID 15324660, 17353931, 35271311]

Intercellular roles and location: adherens junction, adhesion, cell adhesion, intracellular, intracellular intercellular related, plasma membrane, tight junction
SIGNOR pathways: Hippo Signaling
NetPath pathways: Epidermal growth factor receptor (EGFR)

Target: TJP2
Identifier: Q9UDY2
Protein name: Tight junction protein 2